4-amino-4-deoxychorismate mutase
Rhea reaction RHEA:59376

Enzyme classification: EC 5.4.99.67, 4-amino-4-deoxychorismate mutase
Equation: 4-amino-4-deoxychorismate = 4-amino-4-deoxyprephenate
Participants:
- 4-amino-4-deoxychorismate [4-amino-4-deoxychorismate(1−)]: CHEBI:58406; formula C10H10NO5, charge -1; SMILES C=C(O[C@@H]1C=C(C(=O)[O-])C=C[C@H]1[NH3+])C(=O)[O-]
- 4-amino-4-deoxyprephenate: CHEBI:143070; formula C10H10NO5, charge -1; SMILES [NH3+][C@H]1C=C[C@@](CC(=O)C(=O)[O-])(C(=O)[O-])C=C1
Reaction SMILES (left to right): C=C(O[C@@H]1C=C(C(=O)[O-])C=C[C@H]1[NH3+])C(=O)[O-]>>[NH3+][C@H]1C=C[C@@](CC(=O)C(=O)[O-])(C(=O)[O-])C=C1
Status: approved, chemically balanced.
Cross-references: MetaCyc RXN-20192

Enzymes curated in Swiss-Prot (2 proteins, 2 organisms):
- Streptomyces pristinaespiralis: papB, 4-amino-4-deoxychorismate mutase (P72541; physiological direction left-to-right; curator inference; PMID:9044253)
- Streptomyces venezuelae (strain ATCC 10712 / CBS 650.69 / DSM 40230 / JCM 4526 / NBRC 13096 / PD 04745): cmlD, 4-amino-4-deoxychorismate mutase (F2RB77; physiological direction left-to-right; curator inference; PMID:11577160)

Literature: PMID:9044253, PMID:11577160, PMID:25267678
